Organism: Escherichia coli (strain K12 / DH10B)

Sub-pathway: AMP from IMP
Step 1 of 2: Adenylosuccinate synthetase, gene purA (ECDH10B_4372), UniProt B1XDS8, EC 6.3.4.4
  IMP + L-aspartate + GTP = N(6)-(1,2-dicarboxyethyl)-AMP + GDP + phosphate + 2 H(+) [RHEA:15753]
  Cofactors: Mg(2+)
  Location: Cytoplasm
  Evidence for the pathway: by sequence model

Pathway: AMP biosynthesis via de novo pathway (purine metabolism) in Escherichia coli (strain K12 / DH10B).
